a mature peptidoglycan strand with GlcNAc terminus (cpd33538) in ModelSEED biochemistry

formula C37H58N7O21R, charge -2; SMILES *O[C@@H]1O[C@H](CO)[C@@H](O[C@@H]2O[C@H](CO)[C@@H](O)[C@H](O)[C@H]2NC(C)=O)[C@H](O[C@H](C)C(=O)N[C@@H](C)C(=O)N[C@H](CCC(=O)N[C@@H](CCC[C@@H]([NH3+])C(=O)[O-])C(=O)N[C@H](C)C(=O)[O-])C(=O)[O-])[C@H]1NC(C)=O

Synonyms: a mature peptidoglycan (with L-alanyl-gamma-D-glutamyl-meso-2,6-diaminopimeloyl-D-alanine tetrapeptide) (non-reducing terminus)

MetaCyc CPD-18805

Formed in:
- a mature peptidoglycan (meso-diaminopimelate containing) <=> a mature peptidoglycan strand with 1,6-anhydro-MurNAc terminus + a mature peptidoglycan strand with GlcNAc terminus (rxn45884, EC 4.2.2.n2)
- a mature peptidoglycan (meso-diaminopimelate containing) <=> GlcNAc-1,6-anhydro-MurNAc-(L-alanyl-gamma-D-glutamyl-meso-2,6-diaminopimeloyl-D-alanine) tetrapeptide + a mature peptidoglycan strand with GlcNAc terminus (rxn59383)